Organism: Metarhizium guizhouense (strain ARSEF 977)

Member: Laccase 1, gene Mlac1, UniProt A0A0B4GLB5, EC 1.10.3.-
  Cofactors: Cu cation
  Location: Cell surface
  Function: Laccase; part of the Pks1 gene cluster that mediates the biosynthesis of an anthraquinone derivative pigment that contributes to conidial pigmentation that provides protection from UV radiation, heat and cold stress (PubMed:29958281). The polyketide synthase Pks1 produces 1-acetyl-2,4,6,8-tetrahydroxy-9,10-anthraquinone though condensation of acetyl-CoA with malonyl-CoA (Probable). The dehydratase EthD and the laccase Mlac1 further convert the anthraquinone derivative into the final conidial pigment (Probable).
  Evidence for the pathway: curator inference (PMID:29958281)

Pathway: Pigment biosynthesis in Metarhizium guizhouense (strain ARSEF 977).
